Rheumatology referral pathway
Multidisciplinary Management in Psoriasis: A Structured Approach for Early Comorbidity Detection and Referral. Anna López-Ferrer, et al. Dermatol Ther (Heidelb). 2026 Jun;16(6). PMC13237336, F5

Rheumatology referral pathway. CRP C-reactive protein, HLA-B27 human leucocyte antigen B27, PsA psoriatic arthritis, PURE-4 set of four criteria to identify psoriatic arthritis, RF rheumatoid factor
